iAF1260b: Sulfite metabolism
Organism: Escherichia coli str. K-12 substr. MG1655
1 reaction and 1 gene.
The model file names no subsystems; reactions are grouped by the subsystem or pathway that their identifiers have in BiGG, VMH, KEGG or MetaCyc, so a group may be only a fragment of its pathway.

1. Cyanide sulfurtransferase (CYANST), EC 2.8.1.1
   Hydrogen cyanide + Thiosulfate => H+ + Sulfite + Thiocyanate  (cytosol)
   Genes: glpE